Pathway figure: Autophagy Regulation on Cancer Stem Cell Maintenance, Metastasis, and Therapy Resistance
Paper: Autophagy Regulation on Cancer Stem Cell Maintenance, Metastasis, and Therapy Resistance. Xin Wang, et al. Cancers (Basel). 2022 Jan;14(2):381. PMC8774167, F1
Automatic matches of the figure's words to Homo sapiens gene names (unchecked): MTOR, ATG7, ATG3
Automatic matches of the figure's words to Mus musculus gene names (unchecked): Mtor, Atg7, Atg3

Caption: Autophagy activation pathway. Nutrient deprivation induces nucleation of the phagophore through activation of both the Unc-51 like autophagy activating kinase (ULK) complex and the vacuolar protein sorting 34-beclin 1 (VSP34-BECN1) complex. Various autophagy related gene (ATG) proteins work together to elongate and seal the phagophore through cleavage of microtubule-associated protein light chain 3 (LC3) into LC3-I and conjugation with phosphatidyl-ethanolamine (PE) to form LC3-II. Lastly, SNARE-like proteins aid in the fusion of autophagosomes with lysosomes resulting in an autolysosome. Various proteins (B-cell lymphoma 2 (Bcl-2)) and drugs (3-methyladenine (3-MA), bafilomycin A1 (BafA1), and chloroquine) are able to inhibit early-stage or late-stage autophagy induction. (Created with BioRender.com, accessed on 11 October 2021).
